A KEGG ortholog group

Functional classification
  KEGG Orthology (KO) > Brite Hierarchies > Protein families: genetic information processing > Transcription factors
  Transcription factors > Eukaryotic type > Zinc finger > Cys2His2 others

This ortholog is zinc finger protein castor.
KEGG ortholog K25209
Symbol: CASZ1

Genes in model organisms
  Homo sapiens (human): CASZ1
  Mus musculus (house mouse): Casz1
  Drosophila melanogaster (fruit fly): cas
  Rattus norvegicus (rat): Casz1
  Danio rerio (zebrafish): casz1

References
  Liu Z et al. Molecular cloning and characterization of human Castor, a novel human gene upregulated during cell differentiation. Biochem Biophys Res Commun 344:834-44 (2006) doi:10.1016/j.bbrc.2006.03.207
  Mellerick DM et al. castor encodes a novel zinc finger protein required for the development of a subset of CNS neurons in Drosophila. Neuron 9:789-803 (1992) PMID:1418995
